Organism: Homo sapiens
Source: PhosphoSitePlus regulatory sites

Modified sites with a known effect (2):
- S342 phosphorylation: RHEAKQRsVQRWREA | function: ubiquitination; enzymatic activity, induced | process: signaling pathway regulation | note: S342A/T389A mutant fails to ubiquitylate PKAR2A in vitro | PMID 21423175
- T389 phosphorylation: RVITQREtENNQMTS | function: ubiquitination; enzymatic activity, induced | process: signaling pathway regulation | note: S342A/T389A mutant fails to ubiquitylate PKAR2A in vitro | PMID 21423175

Protein: PJA2 (praja ring finger ubiquitin ligase 2)
Protein type: EC 6.3.2.-; EC 6.3.2.19; Ligase; UBIQUITIN LIGASE; Ubiquitin conjugating system; Ubiquitin ligase
UniProt: O43164
